D-Threonine (cpd00611) in ModelSEED biochemistry

formula C4H9NO3, charge 0, mass 119.0; SMILES C[C@H](O)[C@@H]([NH3+])C(=O)[O-]; InChIKey AYFVYJQAPQTCCC-STHAYSLISA-N

Synonyms: (2R,3S)-2-amino-3-hydroxybutanoate; (2R,3S)-2-amino-3-hydroxybutanoic acid; (2R,3S)-2-azaniumyl-3-hydroxybutanoate; D-2-Amino-3-hydroxybutyric acid; D-thr

KEGG C00820; MetaCyc D-THREONINE; ChEBI 57757

Formed in:
- L-Threonine <=> D-Threonine (rxn01070, EC 5.1.1.6)
- H+ [outside] + D-Threonine [outside] <=> H+ [inside] + D-Threonine [inside] (rxn12521)
Consumed in:
- D-Threonine <=> Glycine + Acetaldehyde (rxn11729, EC 4.1.2.42)